AHCTF1: innate immunity interactions
Curated in InnateDB. Organism: Homo sapiens.

EED interacts with AHCTF1 (physical association). anti bait coimmunoprecipitation, epithelial cell, prostate gland, PMID 24457600; affinity chromatography technology, PMID 24457600